Homoserine O-succinyltransferase (gene METAS, UniProt A1AII3, HMDBP14004); also called HST, Homoserine transsuccinylase, HTS

Organism: Escherichia coli APEC O1
EC: 2.3.1.46
Specific function: Transfers a succinyl group from succinyl-CoA to L-homoserine, forming succinyl-L-homoserine.
Domains: HTS (PF04204)

Pathways
Biosynthesis of amino acids (map01230); Biosynthesis of secondary metabolites (map01110); Cysteine and methionine metabolism (map00270); L-methionine biosynthesis via de novo pathway; Sulfur metabolism (map00920)

Associated metabolites
O-Succinyl-L-homoserine

Gene Ontology
Biological process: L-methionine biosynthetic process from homoserine via O-succinyl-L-homoserine and cystathionine
Cellular component: cytoplasm
Molecular function: homoserine O-succinyltransferase activity; homoserine O-acetyltransferase activity

References
PMID 17293413